BAG6: innate immunity interactions
Curated in InnateDB. Organism: Homo sapiens.

- BAG6 interacts with IKBKAP (physical association). two hybrid, PMID 16169070
- Complex of 11 interactors (physical association). anti tag coimmunoprecipitation, epithelial cell, embryonic kidney cell line, PMID 21903422